(4Z,7Z,10Z,13Z,16Z)-docosa-4,7,10,13,16-pentaenoate biosynthesis II (4-desaturase)

Organisms with evidence: Homo sapiens, Pavlova sp. CCMP459
Source: MetaCyc
The source copy stores no step order; order and directions below are inferred from shared metabolites.

Identifier: PWY-7728
Pathway class: Polyunsaturated Fatty Acid Biosynthesis
Expected taxonomic range: Eukaryota
Key reactions: adrenoyl-CoA 4-desaturase

Steps:
1. malonyl-CoA + arachidonoyl-CoA + H+ => (7Z,10Z,13Z,16Z)-3-oxodocosatetraenoyl-CoA + coenzyme A + CO2 (EC 2.3.1.-; RXN-16079)
   enzyme: 3-oxo adrenoyl-CoA synthase [Homo sapiens], encoded by ELOVL2 (Q9NXB9); located in endoplasmic reticulum membrane, endoplasmic reticulum
   enzyme: 3-oxoadrenoyl-CoA synthase [Homo sapiens], encoded by ELOVL7 (A1L3X0); located in endoplasmic reticulum membrane, endoplasmic reticulum
   enzyme: 3-oxo-adrenoyl-CoA synthase [Pavlova sp. CCMP459], encoded by ELO (Q5QEX8)
   enzyme: 3-oxo adrenoyl-CoA synthase [Homo sapiens], encoded by ELOVL5 (PRO0530); located in membrane
2. (7Z,10Z,13Z,16Z)-3-oxodocosatetraenoyl-CoA + NADPH + H+ => (3R,7Z,10Z,13Z,16Z)-3-hydroxydocosatetraenoyl-CoA + NADP+ (EC 1.1.1.330; RXN-16112)
   enzyme: 3-oxodocosatetraenoyl-CoA reductase [Homo sapiens], encoded by HSD17B12 (Q53GQ0); located in endoplasmic reticulum membrane, endoplasmic reticulum
3. (3R,7Z,10Z,13Z,16Z)-3-hydroxydocosatetraenoyl-CoA => (2E,7Z,10Z,13Z,16Z)-docosapentaenoyl-CoA + H2O (EC 4.2.1.134; RXN-16113)
   enzyme: enoyl-CoA hydratase (peroxisomal multifunctional enzyme type 2), gene not recorded
4. (2E,7Z,10Z,13Z,16Z)-docosapentaenoyl-CoA + NADPH + H+ => adrenoyl-CoA + NADP+ (EC 1.3.1.93; RXN-16114)
   no enzyme is linked to this step in the database
5. adrenoyl-CoA + oxygen + 2 ferrocytochrome b5 + 2 H+ => (4Z,7Z,10Z,13Z,16Z)-docosapentaenoyl-CoA + 2 H2O + 2 ferricytochrome b5 (EC 1.14.19.-; RXN-17118)
   enzyme: adrenoyl-CoA 4-desaturase [Homo sapiens], encoded by FADS2 (O95864); located in endoplasmic reticulum membrane, plasma membrane (sensu Animalia)

Genes (6): ELOVL2, ELOVL7, ELO, ELOVL5, HSD17B12, FADS2
